17beta-Hydroxy-2alpha-(methoxymethyl)-17-methyl-5alpha-androstan-3-one
KEGG compound C14919

Properties
- Formula: C22H36O3
- Exact mass: 348.2664
- Mol weight: 348.52

Cross-references
- PubChem: 17395917
- ChEBI: 79444
- NIKKAJI: J2.790.716D
